7,8-Dihydromonapterin 3'-triphosphate
KEGG compound C21094

[Properties]
Formula: C9H16N5O13P3
Exact mass: 494.9957
Mol weight: 495.17

[Reactions]
7,8-Dihydroneopterin 3'-triphosphate <=> 7,8-Dihydromonapterin 3'-triphosphate (R11082, EC 5.1.99.7)

[Pathways]
Folate biosynthesis (map00790)

[Cross-references]
PubChem: 310920475
